Reaction: acetyl-CoA + N-terminal L-methionyl-L-glutamine residue = N-terminal N(alpha)-acetyl-L-methionyl-L-glutamine residue + CoA
Not balanced or not checked.
Compounds:
- acetyl-CoA (MNXM1104266; chebi:57288), C23H34N7O17P3S, charge -4, SMILES CC(=O)SCCNC(=O)CCNC(=O)[C@H](O)C(C)(C)COP(=O)([O-])OP(=O)([O-])OC[C@H]1O[C@@H](N2C=NC3=C2N=CN=C3N)[C@H](O)[C@@H]1OP(=O)([O-])[O-]
- N-terminal L-methionyl-L-glutamine residue (MNXM163485; chebi:133361), C10H19N3O3S*, charge 1, SMILES [*]C(=O)[C@H](CCC(N)=O)NC(=O)[C@@H]([NH3+])CCSC
- N-terminal N(alpha)-acetyl-L-methionyl-L-glutamine residue (MNXM163501; chebi:133362), C12H20N3O4S*, charge 0, SMILES [*]C(=O)[C@H](CCC(N)=O)NC(=O)[C@H](CCSC)NC(C)=O
- CoA (MNXM727276; chebi:57287), C21H32N7O16P3S, charge -4, SMILES CC(C)(COP(=O)([O-])OP(=O)([O-])OC[C@H]1O[C@@H](N2C=NC3=C2N=CN=C3N)[C@H](O)[C@@H]1OP(=O)([O-])[O-])[C@@H](O)C(=O)NCCC(=O)NCCS

The same reaction in each source database:
- MetaCyc: an N-terminal-L-methionyl-L-glutaminyl-[protein] + acetyl-CoA => an N-terminal Nalpha-acetyl-L-methionyl-L-glutaminyl-[protein] + coenzyme A + H+

Names: N-terminal methionine N(alpha)-acetyltransferase NatB
EC numbers: 2.3.1.254 (N-terminal methionine N(alpha)-acetyltransferase NatB)
Source identifiers: MetaCyc RXN-17851
MetaNetX MNXR121203
